Curated chemical-gene interactions, Comparative Toxicogenomics Database
Organism: Rattus norvegicus

The compound results in increased expression of protein:
- Fmod, Scx, Tnc, Tnmd (PMID 37872152)

The compound results in decreased expression of mRNA:
- Il1b, Il6, Tnf (PMID 37872152)

The compound results in increased expression of mRNA:
- Pou5f1, Sox2 (PMID 37872152)

The compound results in decreased expression of protein:
- Rela, Sqstm1 (PMID 37872152)

Interactions in context:
- the compound inhibits the reaction [TNF protein results in increased phosphorylation of and results in increased activity of RELA protein] (PMID 37872152)
- the compound inhibits the reaction [TNF protein results in increased secretion of TNC protein] (PMID 37872152)

Effects on cell and tissue processes:
- the compound results in decreased beta-N-acetylhexosaminidase activity, in Granulocytes (PMID 34415362)
- the compound inhibits the reaction [TNF protein results in increased cellular senescence], in Achilles Tendon, Stem Cells (PMID 37872152)
- the compound results in decreased cellular senescence, in Achilles Tendon, Stem Cells (PMID 37872152)
- the compound results in increased negative regulation of calcium ion import, in Granulocytes (PMID 34415362)
- the compound results in increased positive regulation of autophagy, in Achilles Tendon, Stem Cells, Autophagosomes (PMID 37872152)
- the compound results in increased positive regulation of stem cell proliferation, in Achilles Tendon, Stem Cells (PMID 37872152)
- the compound results in increased tissue regeneration, in Achilles Tendon (PMID 37872152)

Compound: prim-O-glucosylcimifugin (MeSH C498945)
